Reaction: S-Adenosyl-L-methionine + 2-Phytyl-1,4-naphthoquinone <-> S-Adenosyl-L-homocysteine + Phylloquinone (SABIO-RK)